One subsystem of iECBD_1354, a genome-scale metabolic model of Escherichia coli 'BL21-Gold(DE3)pLysS AG': 1 reaction.

reaction | equation | compartment | EC | gene rule | PMID
Urocanase | H2O + Urocanate -> 4-Imidazolone-5-propanoate | cytosol | 4.2.1.49 | - | - Closed in the default model.

Subsystem: Histidine metabolism